iAM_Pk459: Citric Acid Cycle
Organism: Plasmodium knowlesi strain H
9 reactions and 15 genes.
The model file names no subsystems; reactions are grouped by the subsystem or pathway that their identifiers have in BiGG, VMH, KEGG or MetaCyc, so a group may be only a fragment of its pathway.

1. Isocitrate dehydrogenase  NADP, EC 1.1.1.42
   Isocitrate + Nicotinamide adenine dinucleotide phosphate <=> 2-Oxoglutarate + CO2 + Nicotinamide adenine dinucleotide phosphate - reduced  (mitochondria)
   Genes: PKNH_1255600

2. 2-oxoglutarate dehydrogenase, EC 1.2.1.52, 2.3.1.61, 1.8.1.4, 1.2.4.2
   2-Oxoglutarate + Coenzyme A + Nicotinamide adenine dinucleotide => CO2 + Nicotinamide adenine dinucleotide - reduced + Succinyl-CoA  (mitochondria)
   Genes: (PKNH_1314700 or PKNH_1413300) and PKNH_1421400 and (PKNH_0504500 or PKNH_1451700)

3. Succinyl-CoA ligase (GDP-forming), EC 6.2.1.4
   Coenzyme A + GTP + Succinate <=> GDP + Phosphate + Succinyl-CoA  (mitochondria)
   Genes: (PKNH_0424400 or PKNH_1327100) and PKNH_0906100

4. Succinate  CoA ligase  ADP forming, EC 6.2.1.5
   ATP + Coenzyme A + Succinate <=> ADP + Phosphate + Succinyl-CoA  (mitochondria)
   Genes: (PKNH_0424400 or PKNH_1327100) and PKNH_0906100

5. Citrate synthase, EC 2.3.3.16, 2.3.3.1, 2.3.3.3
   Acetyl-CoA + H2O + Oxaloacetate <=> Citrate + Coenzyme A + H+  (mitochondria)
   Genes: PKNH_0606800 or PKNH_1141000

6. Fumarase  mitochondrial, EC 4.2.1.2
   Fumarate + H2O <=> L-Malate  (mitochondria)
   Genes: PKNH_0725600

7. Malate dehydrogenase, EC 1.1.1.37, 1.1.1.299
   L-Malate + Nicotinamide adenine dinucleotide <=> H+ + Nicotinamide adenine dinucleotide - reduced + Oxaloacetate  (cytosol)
   Genes: PKNH_1131900 or PKNH_1203900

8. Aconitase (half-reaction A, Citrate hydro-lyase), EC 4.2.1.3
   Citrate <=> Cis-Aconitate + H2O  (cytosol)
   Genes: PKNH_1259300

9. Aconitase (half-reaction B, Isocitrate hydro-lyase), EC 4.2.1.3
   Cis-Aconitate + H2O <=> Isocitrate  (cytosol)
   Genes: PKNH_1259300

Genes: PKNH_1314700, PKNH_1413300, PKNH_1421400, PKNH_0504500, PKNH_1451700, PKNH_1255600, PKNH_0606800, PKNH_1141000, PKNH_0725600, PKNH_1131900, PKNH_1203900, PKNH_0424400, PKNH_1327100, PKNH_0906100, PKNH_1259300